CTP biosynthesis via de novo pathway in Caldivirga maquilingensis (strain ATCC 700844 / DSM 13496 / JCM 10307 / IC-167)

Class: Pyrimidine metabolism

Sub-pathway: CTP from UDP
Step 2 of 2: CTP synthase, gene pyrG (Cmaq_0333), UniProt A8MB89, EC 6.3.4.2
  UTP + L-glutamine + ATP + H2O = CTP + L-glutamate + ADP + phosphate + 2 H(+) [RHEA:26426]
  L-glutamine + H2O = L-glutamate + NH4(+) [RHEA:15889]
  UTP + NH4(+) + ATP = CTP + ADP + phosphate + 2 H(+) [RHEA:16597]
  Regulation: Allosterically activated by GTP, when glutamine is the substrate; GTP has no effect on the reaction when ammonia is the substrate. The allosteric effector GTP functions by stabilizing the protein conformation that binds the tetrahedral intermediate(s) formed during glutamine hydrolysis. Inhibited by the product CTP, via allosteric rather than competitive inhibition.
  Function: Catalyzes the ATP-dependent amination of UTP to CTP with either L-glutamine or ammonia as the source of nitrogen. Regulates intracellular CTP levels through interactions with the four ribonucleotide triphosphates.
  Evidence for the pathway: by sequence model
